Microbial metabolism in diverse environments (KEGG pathway; reactions matched in BKMS-react) (part 2 of 11)

- alcohol dehydrogenase (EC 1.1.1.1) [Homo sapiens ADH1A, ADH1B, ADH1C, ADH6, ADH7, ADH5; Mus musculus Adh1, Adh7, Adh5; Saccharomyces cerevisiae S288C ADH1, ADH2, ADH3, ADH4, ADH5, SFA1; Escherichia coli K-12 yiaY, adhE, adhP, eutG, frmA; Arabidopsis thaliana ADH1, At1g22430, At1g22440, At1g32780, At1g64710, At4g22110, At5g24760, At5g42250, ADH2]; carbonyl reductase (NADPH) (EC 1.1.1.184) [Homo sapiens CBR1, CBR3, DHRS4; Mus musculus Cbr1, Cbr2, Cbr3, Dhrs4]; indole-3-acetaldehyde reductase (NADPH) (EC 1.1.1.191); cinnamyl-alcohol dehydrogenase (EC 1.1.1.195) [Arabidopsis thaliana CAD1, CAD2, CAD3, CAD4, CAD5, CAD6, CAD7, CAD8, CAD9]; alcohol dehydrogenase (NADP+) (EC 1.1.1.2) [Homo sapiens AKR1A1, AKR7A3; Mus musculus Akr1a1; Saccharomyces cerevisiae S288C ADH6, ADH7, YPR1; Escherichia coli K-12 ahr, dkgA, dkgB, gpr, yahK, yeaE, yqhD]; aldose reductase (EC 1.1.1.21) [Homo sapiens AKR1B1; Mus musculus Akr1b7, Akr1b8, Akr1b1; Saccharomyces cerevisiae S288C GRE3]; gluconate 2-dehydrogenase (EC 1.1.1.215) [Escherichia coli K-12 ghrB; Bacillus subtilis subsp. subtilis str. 168 yvcT]; 1,5-anhydro-D-fructose reductase (EC 1.1.1.263) [Homo sapiens AKR1E2; Mus musculus Akr1e2]; 3-methylbutanal reductase (EC 1.1.1.265) [Saccharomyces cerevisiae S288C GRE2]; methylglyoxal reductase (NADPH) (EC 1.1.1.283) [Saccharomyces cerevisiae S288C GRE2; Bacillus subtilis subsp. subtilis str. 168 yvgN]; (R,R)-butanediol dehydrogenase (EC 1.1.1.4) [Homo sapiens SORD; Saccharomyces cerevisiae S288C BDH1; Bacillus subtilis subsp. subtilis str. 168 bdhA]; 4-hydroxybutyrate dehydrogenase (EC 1.1.1.61) [Escherichia coli K-12 yihU]; alcohol dehydrogenase [NAD(P)+] (EC 1.1.1.71) [Homo sapiens CBR1; Mus musculus Cbr1]; glycerol dehydrogenase (NADP+) (EC 1.1.1.72); glyoxylate reductase (NADP+) (EC 1.1.1.79) [Homo sapiens GRHPR; Mus musculus Grhpr; Saccharomyces cerevisiae S288C GOR1; Escherichia coli K-12 ghrA, ghrB; Arabidopsis thaliana GLYR1, GLYR2, HPR2, HPR3]; isopropanol dehydrogenase (NADP+) (EC 1.1.1.80); aryl-alcohol dehydrogenase (NADP+) (EC 1.1.1.91); 3-hydroxybenzyl-alcohol dehydrogenase (EC 1.1.1.97): a primary alcohol + NADP+ = an aldehyde + NADPH + H+
   note: general reaction   NAD+ (ec 1.1.1.71, see R00623); NAD+ (ec 1.1.1.71, see R00754); natural substrates
   ids: KEGG R00625,R00746,R07328; MetaCyc ALCOHOL-DEHYDROGENASE-NADP+-RXN,ALCOHOL-DEHYDROGENASE-NADPORNOP+-RXN,RXN-12484; SABIO-RK 49; BRENDA BR29248,BS139551
- pyridoxal 4-dehydrogenase (EC 1.1.1.107); D-arabinose 1-dehydrogenase (NAD+) (EC 1.1.1.116) [Saccharomyces cerevisiae S288C ARA2]; D-threo-aldose 1-dehydrogenase (EC 1.1.1.122) [Homo sapiens HSD17B14; Mus musculus Hsd17b14]: a D-threo-aldose + NAD+ = a D-threo-aldono-1,5-lactone + NADH + H+
   note: natural substrates
   ids: KEGG R07148,R08926; MetaCyc D-THREO-ALDOSE-1-DEHYDROGENASE-RXN; SABIO-RK 7995; BRENDA BR29188
- cyclohexane-1,2-diol dehydrogenase (EC 1.1.1.174): trans-cyclohexane-1,2-diol + NAD+ = 2-hydroxycyclohexan-1-one + NADH + H+
   note: natural substrates
   ids: KEGG R03279; MetaCyc CYCLOHEXANE-12-DIOL-DEHYDROGENASE-RXN; BRENDA BR29234
- indanol dehydrogenase (EC 1.1.1.112) [Homo sapiens AKR1C1, AKR1C2]; 3beta(or 20alpha)-hydroxysteroid dehydrogenase (EC 1.1.1.210) [Homo sapiens HSD3B1, AKR1C1, AKR1C3, AKR1C4, HSD17B7; Mus musculus Hsd3b1, Hsd3b4, Hsd3b5, Hsd17b7]; 3alpha(17beta)-hydroxysteroid dehydrogenase (NAD+) (EC 1.1.1.239) [Homo sapiens AKR1C3, HSD17B2, HSD17B8, HSD17B6, HSD17B10; Mus musculus Hsd17b2, Hsd17b8, Hsd17b6, Hsd17b10]; 3alpha-hydroxysteroid 3-dehydrogenase (EC 1.1.1.357) [Homo sapiens AKR1C1, AKR1C2, AKR1C3, AKR1C4]; 3(or 17)beta-hydroxysteroid dehydrogenase (EC 1.1.1.51) [Homo sapiens AKR1C1, AKR1C2, AKR1C4, HSD17B1; Mus musculus Hsd17b1]; 17beta-estradiol 17-dehydrogenase (EC 1.1.1.62) [Homo sapiens AKR1C1, AKR1C2, AKR1C3, AKR1C4, HSD17B11, HSD17B12, HSD17B13, HSD17B1, HSD17B2, HSD17B3, HSD17B7, HSD17B8; Mus musculus Hsd17b11, Hsd17b12, Hsd17b13, Hsd17b1, Hsd17b2, Hsd17b3, Hsd17b7, Hsd17b8, Dhrs11, Hsd17b6, Hsd17b10]; testosterone 17beta-dehydrogenase (NADP+) (EC 1.1.1.64) [Homo sapiens AKR1B15, AKR1C3, HSD17B3; Mus musculus Hsd17b3]: testosterone + NAD+ = androst-4-ene-3,17-dione + NADH + H+
   note: NADP+ (see R01838); natural substrates
   ids: KEGG R01836; MetaCyc 1.1.1.51-RXN_WOP,TESTOSTERONE-17-BETA-DEHYDROGENASE-RXN; SABIO-RK 1915; BRENDA BR29275
- 11beta-hydroxysteroid dehydrogenase (EC 1.1.1.146) [Homo sapiens HSD11B1; Mus musculus Hsd11b1; Arabidopsis thaliana HSD1]; estradiol 17alpha-dehydrogenase (EC 1.1.1.148); carbonyl reductase (NADPH) (EC 1.1.1.184) [Homo sapiens CBR1, CBR3, DHRS4; Mus musculus Cbr1, Cbr2, Cbr3, Dhrs4]; alcohol dehydrogenase (NADP+) (EC 1.1.1.2) [Homo sapiens AKR1A1, AKR7A3; Mus musculus Akr1a1; Saccharomyces cerevisiae S288C ADH6, ADH7, YPR1; Escherichia coli K-12 ahr, dkgA, dkgB, gpr, yahK, yeaE, yqhD]; 3(or 17)alpha-hydroxysteroid dehydrogenase (EC 1.1.1.209) [Homo sapiens AKR1C1, AKR1C2, AKR1C4, DHRS9, HSD17B6, RDH16, RDH5; Mus musculus Akr1c21, Dhrs9, Hsd17b6, Rdh16, Rdh5]; 3alpha-hydroxysteroid 3-dehydrogenase (Re-specific) (EC 1.1.1.213); 3alpha(17beta)-hydroxysteroid dehydrogenase (NAD+) (EC 1.1.1.239) [Homo sapiens AKR1C3, HSD17B2, HSD17B8, HSD17B6, HSD17B10; Mus musculus Hsd17b2, Hsd17b8, Hsd17b6, Hsd17b10]; 3alpha-hydroxysteroid 3-dehydrogenase (Si-specific) (EC 1.1.1.50); 3(or 17)beta-hydroxysteroid dehydrogenase (EC 1.1.1.51) [Homo sapiens AKR1C1, AKR1C2, AKR1C4, HSD17B1; Mus musculus Hsd17b1]; 17beta-estradiol 17-dehydrogenase (EC 1.1.1.62) [Homo sapiens AKR1C1, AKR1C2, AKR1C3, AKR1C4, HSD17B11, HSD17B12, HSD17B13, HSD17B1, HSD17B2, HSD17B3, HSD17B7, HSD17B8; Mus musculus Hsd17b11, Hsd17b12, Hsd17b13, Hsd17b1, Hsd17b2, Hsd17b3, Hsd17b7, Hsd17b8, Dhrs11, Hsd17b6, Hsd17b10]; testosterone 17beta-dehydrogenase (NADP+) (EC 1.1.1.64) [Homo sapiens AKR1B15, AKR1C3, HSD17B3; Mus musculus Hsd17b3]: testosterone + NADP+ = androstenedione + NADPH + H+
   note: NAD+ (see R01836); natural substrates
   ids: KEGG R01838; MetaCyc 1.1.1.51-RXN,1.1.1.64-RXN; SABIO-RK 1917; BRENDA BR29315
- L-lactate dehydrogenase (EC 1.1.1.27) [Homo sapiens LDHAL6A, LDHAL6B, LDHA, LDHB, LDHC; Mus musculus Ldha, Ldhb, Ldhc; Bacillus subtilis subsp. subtilis str. 168 ldh]; D-lactate dehydrogenase (EC 1.1.1.28) [Escherichia coli K-12 ldhA]; D-2-hydroxyacid dehydrogenase (NAD+) (EC 1.1.1.345): (R)-lactate + NAD+ = pyruvate + NADH + H+
   note: natural substrates
   ids: KEGG R00704; MetaCyc DLACTDEHYDROGNAD-RXN; SABIO-RK 155; BRENDA BR29291
- alcohol dehydrogenase (NADP+) (EC 1.1.1.2) [Homo sapiens AKR1A1, AKR7A3; Mus musculus Akr1a1; Saccharomyces cerevisiae S288C ADH6, ADH7, YPR1; Escherichia coli K-12 ahr, dkgA, dkgB, gpr, yahK, yeaE, yqhD]; pyridoxine 4-dehydrogenase (EC 1.1.1.65) [Saccharomyces cerevisiae S288C YPR127W; Escherichia coli K-12 pdxI; Arabidopsis thaliana PLR1]: pyridoxine + NADP+ = pyridoxal + NADPH + H+
   note: natural substrates
   ids: KEGG R01708; MetaCyc PYRIDOXINE-4-DEHYDROGENASE-RXN; SABIO-RK 1820; BRENDA BR29329
- pyridoxine 4-oxidase (EC 1.1.3.12); pyridoxal 5'-phosphate synthase (EC 1.4.3.5) [Homo sapiens PNPO; Mus musculus Pnpo; Saccharomyces cerevisiae S288C PDX3; Escherichia coli K-12 pdxH; Arabidopsis thaliana PPOX1, PPOX2]: pyridoxine + O2 = pyridoxal + H2O2
   note: natural substrates
   ids: KEGG R01711; MetaCyc PYRIDOXINE-4-OXIDASE-RXN; BRENDA BR36730
- 2-hydroxy-4-carboxymuconate semialdehyde hemiacetal dehydrogenase (EC 1.1.1.312): 4-carboxy-2-hydroxymuconate semialdehyde hemiacetal + NADP+ = 2-oxo-2H-pyran-4,6-dicarboxylate + NADPH + H+
   note: R04278 (NADH); natural substrates
   ids: KEGG R04279; MetaCyc 1.2.1.45-RXN; BRENDA BR29405,BS387424
- 5-carboxymethyl-2-hydroxymuconic-semialdehyde dehydrogenase (EC 1.2.1.60); no enzyme assigned; 2-hydroxy-4-carboxymuconate semialdehyde hemiacetal dehydrogenase (EC 1.1.1.312): 5-carboxymethyl-2-hydroxymuconate semialdehyde + H2O + NAD+ = 5-carboxymethyl-2-hydroxymuconate + NADH + H+
   note: natural substrates
   ids: KEGG R04418; MetaCyc CHMS-DEHYDROGENASE-RXN; SABIO-RK 4105; BRENDA BR29416
- 2-hydroxy-4-carboxymuconate semialdehyde hemiacetal dehydrogenase (EC 1.1.1.312); 5-carboxymethyl-2-hydroxymuconic-semialdehyde dehydrogenase (EC 1.2.1.60): 5-carboxymethyl-2-hydroxymuconate semialdehyde + H2O + NADP+ = 5-carboxymethyl-2-hydroxymuconate + NADPH
   note: natural substrates
   ids: KEGG R04419; BRENDA BS189284
- 4-hydroxymuconic-semialdehyde dehydrogenase (EC 1.2.1.61): 4-hydroxymuconic semialdehyde + NAD+ + H2O = maleylacetate + NADH + H+
   note: natural substrates
   ids: KEGG R05236; MetaCyc 1.2.1.61-RXN; BRENDA BR29417
- phloroglucinol reductase (EC 1.3.1.57): dihydrophloroglucinol + NADP+ = phloroglucinol + NADPH + H+
   note: natural substrates
   ids: KEGG R05308; MetaCyc R5-RXN; BRENDA BR29437
-  (EC 3.7.1): Dihydrophloroglucinol + H2O <=> 3-Hydroxy-5-oxohexanoate
   note: dihydrophloroglucinol hydrolase; natural substrates
   ids: KEGG R07831; MetaCyc R6-RXN
- cis-dihydroethylcatechol dehydrogenase (EC 1.3.1.66): cis-1,2-dihydro-3-ethylcatechol + NAD+ = 3-ethylcatechol + NADH + H+
   note: natural substrates
   ids: KEGG R05313; MetaCyc 1.3.1.66-RXN; BRENDA BR29444
- diaminobutyrate-pyruvate transaminase (EC 2.6.1.46); diaminobutyrate-2-oxoglutarate transaminase (EC 2.6.1.76); diaminobutyrate decarboxylase (EC 4.1.1.86): L-2,4-diaminobutanoate + 2-oxoglutarate = L-aspartate 4-semialdehyde + L-glutamate
   note: Ectoine biosynthesis reaction step1, EctB; natural substrates
   ids: KEGG R06977; MetaCyc R101-RXN; SABIO-RK 7483; BRENDA BR29484
- diaminobutyrate acetyltransferase (EC 2.3.1.178): acetyl-CoA + L-2,4-diaminobutanoate = CoA + (2S)-4-acetamido-2-aminobutanoate
   note: Ectoine biosynthesis reaction step2, EctA; natural substrates
   ids: KEGG R06978; MetaCyc R102-RXN; BRENDA BR48665
- ornithine decarboxylase (EC 4.1.1.17) [Homo sapiens ODC1; Mus musculus Odc1; Saccharomyces cerevisiae S288C SPE1; Escherichia coli K-12 speC, speF]; lysine decarboxylase (EC 4.1.1.18) [Escherichia coli K-12 ldcC, cadA]; diaminobutyrate decarboxylase (EC 4.1.1.86): L-2,4-diaminobutanoate = propane-1,3-diamine + CO2
   note: natural substrates
   ids: KEGG R07650; MetaCyc 4.1.1.86-RXN; SABIO-RK 15693; BRENDA BR48691,BS453453
- trithionate hydrolase (EC 3.12.1.1): trithionate + H2O = thiosulfate + sulfate + 2 H+
   note: natural substrates
   ids: KEGG R01930; MetaCyc 3.12.1.1-RXN; BRENDA BR29495
- dissimilatory sulfite reductase (EC 1.8.99.5): Trithionate + HO- + Acceptor + 2 H2O <=> Reduced acceptor + 3 HSO3-
   note: natural substrates, generic
   ids: KEGG R00295
- mandelamide amidase (EC 3.5.1.86): (R)-mandelamide + H2O = (R)-mandelate + NH3
   note: natural substrates
   ids: KEGG R05783; MetaCyc 3.5.1.86-RXN; BRENDA BR29516
- gallate decarboxylase (EC 4.1.1.59); 4-hydroxybenzoate decarboxylase (EC 4.1.1.61) [Bacillus subtilis subsp. subtilis str. 168 bsdC]: 3,4,5-trihydroxybenzoate = 1,2,3-trihydroxybenzene + CO2
   note: natural substrates
   ids: KEGG R03247; MetaCyc GALLATE-DECARBOXYLASE-RXN; BRENDA BR319
- glutamate-1-semialdehyde 2,1-aminomutase (EC 5.4.3.8) [Escherichia coli K-12 hemL; Arabidopsis thaliana GSA1, GSA2; Bacillus subtilis subsp. subtilis str. 168 gsaB, hemL]: L-glutamate 1-semialdehyde = 5-aminolevulinate
   note: multi-step reaction   intermediate [(S)-4,5-diaminopentanoate]; natural substrates, multi-step reaction
   ids: KEGG R02272; MetaCyc GSAAMINOTRANS-RXN; BRENDA BR32
- glutamyl-tRNA reductase (EC 1.2.1.70) [Escherichia coli K-12 hemA; Arabidopsis thaliana HEMA1, HEMA2, HEMA3; Bacillus subtilis subsp. subtilis str. 168 hemA]: L-glutamate 1-semialdehyde + NADP+ + tRNAGlu = L-glutamyl-tRNAGlu + NADPH + H+
   note: natural substrates
   ids: KEGG R04109; SABIO-RK 9145; BRENDA BR48497
- biuret amidohydrolase (EC 3.5.1.84): biuret + H2O = urea-1-carboxylate + NH3
   note: natural substrates
   ids: KEGG R05563; MetaCyc RXN-8930; BRENDA BR32615
- methylaspartate mutase (EC 5.4.99.1): L-threo-3-methylaspartate = L-glutamate
   note: natural substrates
   ids: KEGG R00262; MetaCyc METHYLASPARTATE-MUTASE-RXN; SABIO-RK 767; BRENDA BR33
- methylaspartate ammonia-lyase (EC 4.3.1.2): L-threo-3-methylaspartate = mesaconate + NH3
   note: natural substrates
   ids: KEGG R03696; MetaCyc METHYLASPARTATE-AMMONIA-LYASE-RXN; BRENDA BR487
- pyruvate decarboxylase (EC 4.1.1.1) [Arabidopsis thaliana PDC1, PDC2, PDC3, PDC4]; benzoylformate decarboxylase (EC 4.1.1.7); branched-chain-2-oxoacid decarboxylase (EC 4.1.1.72) [Saccharomyces cerevisiae S288C ARO10, PDC1, PDC5, PDC6, THI3]; indolepyruvate decarboxylase (EC 4.1.1.74) [Saccharomyces cerevisiae S288C ARO10, PDC1, PDC5, PDC6]: phenylglyoxylate = benzaldehyde + CO2
   note: natural substrates
   ids: KEGG R01764; MetaCyc BENZOYLFORMATE-DECARBOXYLASE-RXN; SABIO-RK 1863; BRENDA BR331
- 4-carboxymuconolactone decarboxylase (EC 4.1.1.44): (R)-2-carboxy-2,5-dihydro-5-oxofuran-2-acetate = 4,5-dihydro-5-oxofuran-2-acetate + CO2
   note: natural substrates
   ids: KEGG R03470; MetaCyc 4-CARBOXYMUCONOLACTONE-DECARBOXYLASE-RXN; BRENDA BR3361,BS18492
- 4-hydroxyphenylacetate 1-monooxygenase (EC 1.14.13.18): 4-hydroxyphenylacetate + NADPH + H+ + O2 = homogentisate + NADP+ + H2O
   note: multi-step reaction   NADH (see R02514); natural substrates, multi-step reaction
   ids: KEGG R02516; MetaCyc 1.14.13.18-RXN; BRENDA BR33652
- 4-hydroxyphenylacetate 1-monooxygenase (EC 1.14.13.18): 4-hydroxyphenylacetate + NADH + H+ + O2 = homogentisate + NAD+ + H2O
   note: multi-step reaction   NADPH (see R02516); natural substrates, multi-step reaction
   ids: KEGG R02514; MetaCyc 1.14.13.18-RXN_WOP; BRENDA BR33652_WOP
- 4-chlorophenylacetate 3,4-dioxygenase (EC 1.14.12.9); 4-hydroxyphenylacetate 3-monooxygenase (EC 1.14.14.9) [Bacillus subtilis subsp. subtilis str. 168 yoaI]: 4-hydroxyphenylacetate + NADH + O2 = 3,4-dihydroxyphenylacetate + NAD+ + H2O
   note: natural substrates
   ids: KEGG R02698; BRENDA BS288372
- 4-hydroxy-4-methyl-2-oxoglutarate aldolase (EC 4.1.3.17) [Saccharomyces cerevisiae S288C YER010C; Arabidopsis thaliana At3g02770, At5g16450, At5g56260]: 4-hydroxy-4-methyl-2-oxoglutarate = 2 pyruvate
   note: natural substrates
   ids: KEGG R00008; MetaCyc 4.1.3.17-RXN; SABIO-RK 6474; BRENDA BR3367
- malyl-CoA lyase (EC 4.1.3.24); (S)-citramalyl-CoA lyase (EC 4.1.3.25) [Homo sapiens CLYBL; Mus musculus Clybl]; (R)-citramalate synthase (EC 2.3.3.21): (3S)-citramalyl-CoA = acetyl-CoA + pyruvate
   note: natural substrates
   ids: KEGG R00237; MetaCyc CITRAMALYL-COA-LYASE-RXN; SABIO-RK 530; BRENDA BR3372
- gluconate/galactonate dehydratase (EC 4.2.1.140); gluconate dehydratase (EC 4.2.1.39); galactonate dehydratase (EC 4.2.1.6) [Escherichia coli K-12 dgoD]: D-galactonate = 2-dehydro-3-deoxy-D-galactonate + H2O
   note: natural substrates
   ids: KEGG R03033; MetaCyc GALACTONDEHYDRAT-RXN; SABIO-RK 2882; BRENDA BR3401
- L-fuconate dehydratase (EC 4.2.1.68) [Homo sapiens ENOSF1]: L-fuconate = 2-dehydro-3-deoxy-L-fuconate + H2O
   note: natural substrates
   ids: KEGG R03688; MetaCyc L-FUCONATE-HYDRATASE-RXN; SABIO-RK 3452; BRENDA BR3403
- DDT-dehydrochlorinase (EC 4.5.1.1): 1,1,1-trichloro-2,2-bis(4-chlorophenyl)ethane = 1,1-dichloro-2,2-bis(4-chlorophenyl)ethylene + chloride
   note: natural substrates
   ids: KEGG R04522; MetaCyc DDT-DEHYDROCHLORINASE-RXN; BRENDA BR3448
- 5-dehydro-2-deoxyphosphogluconate aldolase (EC 4.1.2.29) [Bacillus subtilis subsp. subtilis str. 168 iolJ]: 5-dehydro-2-deoxy-D-gluconate 6-phosphate = glycerone phosphate + malonate semialdehyde
   note: Ref: 1. Microbiology(1994) vol.140 2289-2298   Ref: 2. J Biol Chem. (1971) 246(18):5662-75; natural substrates
   ids: KEGG R05378; MetaCyc 4.1.2.29-RXN; BRENDA BR361
- apiose 1-reductase (EC 1.1.1.114); inositol 2-dehydrogenase (EC 1.1.1.18) [Bacillus subtilis subsp. subtilis str. 168 iolG]: myo-inositol + NAD+ = 2,4,6/3,5-pentahydroxycyclohexanone + NADH + H+
   note: natural substrates
   ids: KEGG R01183; MetaCyc MYO-INOSITOL-2-DEHYDROGENASE-RXN; SABIO-RK 1420; BRENDA BR36703,BS187060
- alcohol dehydrogenase (EC 1.1.1.1) [Homo sapiens ADH1A, ADH1B, ADH1C, ADH6, ADH7, ADH5; Mus musculus Adh1, Adh7, Adh5; Saccharomyces cerevisiae S288C ADH1, ADH2, ADH3, ADH4, ADH5, SFA1; Escherichia coli K-12 yiaY, adhE, adhP, eutG, frmA; Arabidopsis thaliana ADH1, At1g22430, At1g22440, At1g32780, At1g64710, At4g22110, At5g24760, At5g42250, ADH2]; carbonyl reductase (NADPH) (EC 1.1.1.184) [Homo sapiens CBR1, CBR3, DHRS4; Mus musculus Cbr1, Cbr2, Cbr3, Dhrs4]; alcohol dehydrogenase (NADP+) (EC 1.1.1.2) [Homo sapiens AKR1A1, AKR7A3; Mus musculus Akr1a1; Saccharomyces cerevisiae S288C ADH6, ADH7, YPR1; Escherichia coli K-12 ahr, dkgA, dkgB, gpr, yahK, yeaE, yqhD]; aldose reductase (EC 1.1.1.21) [Homo sapiens AKR1B1; Mus musculus Akr1b7, Akr1b8, Akr1b1; Saccharomyces cerevisiae S288C GRE3]; cyclohexanol dehydrogenase (EC 1.1.1.245); 3-methylbutanal reductase (EC 1.1.1.265) [Saccharomyces cerevisiae S288C GRE2]; geraniol dehydrogenase (NAD+) (EC 1.1.1.347); D-xylose reductase (NADPH) (EC 1.1.1.431) [Saccharomyces cerevisiae S288C GRE3]; glycerol dehydrogenase (EC 1.1.1.6) [Escherichia coli K-12 gldA]; alcohol dehydrogenase [NAD(P)+] (EC 1.1.1.71) [Homo sapiens CBR1; Mus musculus Cbr1]; octanol dehydrogenase (EC 1.1.1.73); aryl-alcohol dehydrogenase (EC 1.1.1.90) [Homo sapiens ADH1B, ADH1C]; (S)-limonene 6-monooxygenase (EC 1.14.14.51) [Homo sapiens CYP2C9, CYP2C19]; aldehyde dehydrogenase [NAD(P)+] (EC 1.2.1.5) [Homo sapiens ALDH3A1, ALDH3B1; Mus musculus Aldh3a1, Aldh3b1; Saccharomyces cerevisiae S288C ALD4]: an aromatic alcohol + NAD+ = an aromatic aldehyde + NADH + H+
   note: general reaction; This is a specific instance of the generic reaction with EC 1.1.1.90 .; natural substrates
   ids: KEGG R01487,R01763; MetaCyc ARYL-ALCOHOL-DEHYDROGENASE-RXN,BENZYL-ALC-DEHYDROGENASE-RXN; SABIO-RK 1862; BRENDA BR36722,BS165076_WOP
- aminobutyraldehyde dehydrogenase (EC 1.2.1.19) [Homo sapiens ALDH1A1, ALDH9A1, ALDH2; Mus musculus Aldh1a1, Aldh9a1, Aldh2; Escherichia coli K-12 patD, puuC; Arabidopsis thaliana ALDH10A8, ALDH10A9]; aldehyde dehydrogenase (NAD+) (EC 1.2.1.3) [Homo sapiens ALDH1A1, ALDH1B1, ALDH3A2, ALDH3B2, ALDH7A1, ALDH9A1, ALDH2; Mus musculus Aldh1a1, Aldh1a7, Aldh1b1, Aldh3a2, Aldh3b2, Aldh3b3, Aldh7a1, Aldh9a1, Aldh2; Saccharomyces cerevisiae S288C ALD2, ALD3, HFD1; Arabidopsis thaliana ALDH22A1, ALDH2B4, ALDH2B7, ALDH2C4, ALDH3F1, ALDH3H1, ALDH3I1, ALDH7B4; Bacillus subtilis subsp. subtilis str. 168 ywdH, aldX, dhaS, aldY]; phenylacetaldehyde dehydrogenase (EC 1.2.1.39) [Escherichia coli K-12 feaB]; aldehyde dehydrogenase [NAD(P)+] (EC 1.2.1.5) [Homo sapiens ALDH3A1, ALDH3B1; Mus musculus Aldh3a1, Aldh3b1; Saccharomyces cerevisiae S288C ALD4]; betaine-aldehyde dehydrogenase (EC 1.2.1.8) [Homo sapiens ALDH7A1; Mus musculus Aldh7a1; Escherichia coli K-12 betA, betB; Arabidopsis thaliana ALDH10A8, ALDH10A9; Bacillus subtilis subsp. subtilis str. 168 gbsA]; aldehyde ferredoxin oxidoreductase (EC 1.2.7.5): phenylacetaldehyde + NAD+ + H2O = phenylacetate + NADH + H+
   note: NADP+ (see R02537); natural substrates
   ids: KEGG R02536; MetaCyc PHENDEHYD-RXN; SABIO-RK 2456; BRENDA BR36781,BS374293
- aminobutyraldehyde dehydrogenase (EC 1.2.1.19) [Homo sapiens ALDH1A1, ALDH9A1, ALDH2; Mus musculus Aldh1a1, Aldh9a1, Aldh2; Escherichia coli K-12 patD, puuC; Arabidopsis thaliana ALDH10A8, ALDH10A9]; phenylacetaldehyde dehydrogenase (EC 1.2.1.39) [Escherichia coli K-12 feaB]; aldehyde dehydrogenase [NAD(P)+] (EC 1.2.1.5) [Homo sapiens ALDH3A1, ALDH3B1; Mus musculus Aldh3a1, Aldh3b1; Saccharomyces cerevisiae S288C ALD4]; betaine-aldehyde dehydrogenase (EC 1.2.1.8) [Homo sapiens ALDH7A1; Mus musculus Aldh7a1; Escherichia coli K-12 betA, betB; Arabidopsis thaliana ALDH10A8, ALDH10A9; Bacillus subtilis subsp. subtilis str. 168 gbsA]: phenylacetaldehyde + NADP+ + H2O = phenylacetate + NADPH + H+
   note: NAD+ (see R02536); natural substrates
   ids: KEGG R02537; SABIO-RK 2457; BRENDA BS231678,BS374294
- 2-coumarate reductase (EC 1.3.1.11); 2-enoate reductase (EC 1.3.1.31): 3-(2-hydroxyphenyl)propanoate + NAD+ = 2-coumarate + NADH + H+
   note: natural substrates
   ids: KEGG R03709; MetaCyc COUMARATE-REDUCTASE-RXN; BRENDA BR36796
- melilotate 3-monooxygenase (EC 1.14.13.4): 3-(2-hydroxyphenyl)propanoate + NADH + H+ + O2 = 3-(2,3-dihydroxyphenyl)propanoate + NAD+ + H2O
   note: natural substrates
   ids: KEGG R03369; MetaCyc MELILOTATE-3-MONOOXYGENASE-RXN; BRENDA BR37130
- no enzyme assigned: 3-(2-Hydroxyphenyl)propanoate <=> Phenylpropanoate
   note: incomplete reaction; natural substrates
   ids: KEGG R04899
- no enzyme assigned: 3-(2-Hydroxyphenyl)propanoate + ATP + CoA + FAD + NAD+ <=> Salicylate + AMP + Diphosphate + FADH2 + Acetyl-CoA + NADH + H+
   note: beta-oxidation   Ref.: 1. Applied and Environmental Microbiology, Mar. 1997, 819-826; natural substrates
   ids: KEGG R05537
- chlorobenzene dihydrodiol dehydrogenase (EC 1.3.1.119); cis-1,2-dihydrobenzene-1,2-diol dehydrogenase (EC 1.3.1.19); trans-1,2-dihydrobenzene-1,2-diol dehydrogenase (EC 1.3.1.20) [Homo sapiens AKR1C1, AKR1C2, DHDH; Mus musculus Dhdh]; 1,6-dihydroxycyclohexa-2,4-diene-1-carboxylate dehydrogenase (EC 1.3.1.25); cis-1,2-dihydro-1,2-dihydroxynaphthalene dehydrogenase (EC 1.3.1.29); 3alpha-hydroxysteroid 3-dehydrogenase (Si-specific) (EC 1.1.1.50): cis-1,2-dihydrobenzene-1,2-diol + NAD+ = catechol + NADH + H+
   note: natural substrates
   ids: KEGG R00812; MetaCyc 1.3.1.19-RXN; SABIO-RK 11283; BRENDA BR36804
- 4-hydroxy-tetrahydrodipicolinate reductase (EC 1.17.1.8) [Escherichia coli K-12 dapB; Arabidopsis thaliana DAPB1, DAPB2; Bacillus subtilis subsp. subtilis str. 168 dapB]: (S)-2,3,4,5-tetrahydropyridine-2,6-dicarboxylate + NADP+ + H2O = (2S,4S)-4-hydroxy-2,3,4,5-tetrahydrodipicolinate + NADPH + H+
   note: NAD+ (see R04198); Studies of the enzyme from the bacterium |FRAME: TAX-562| have shown that the enzyme accepts |FRAME: CPD-14443| and not |FRAME: 2-3-DIHYDRODIPICOLINATE| as originally thought |CITS: [20503968]|.; natural substrates
   ids: KEGG R04199; MetaCyc RXN-14014; BRENDA BR36807
- 4-hydroxy-tetrahydrodipicolinate reductase (EC 1.17.1.8) [Escherichia coli K-12 dapB; Arabidopsis thaliana DAPB1, DAPB2; Bacillus subtilis subsp. subtilis str. 168 dapB]: (S)-2,3,4,5-tetrahydropyridine-2,6-dicarboxylate + NAD+ + H2O = (2S,4S)-4-hydroxy-2,3,4,5-tetrahydrodipicolinate + NADH + H+
   note: NADP+ (see R04199); Studies of the enzyme from the bacterium |FRAME: TAX-562| have shown that the enzyme accepts |FRAME: CPD-14443| and not |FRAME: 2-3-DIHYDRODIPICOLINATE| as originally thought |CITS: [20503968]|.; natural substrates
   ids: KEGG R04198; MetaCyc RXN-14014_WOP; BRENDA BR36807_WOP
- 2,3,4,5-tetrahydropyridine-2,6-dicarboxylate N-succinyltransferase (EC 2.3.1.117) [Escherichia coli K-12 dapD]: succinyl-CoA + (S)-2,3,4,5-tetrahydropyridine-2,6-dicarboxylate + H2O = CoA + N-succinyl-L-2-amino-6-oxoheptanedioate
   note: natural substrates
   ids: KEGG R04365; MetaCyc TETHYDPICSUCC-RXN; BRENDA BR43980,BS456718
- 6-hydroxynicotinate reductase (EC 1.3.7.1): 6-oxo-1,4,5,6-tetrahydronicotinate + oxidized ferredoxin = 6-hydroxynicotinate + reduced ferredoxin + 2 H+
   note: natural substrates, generic, protein
   ids: KEGG R03164; MetaCyc 6-HYDROXYNICOTINATE-REDUCTASE-RXN; BRENDA BR36846
- enamidase (EC 3.5.2.18): 6-oxo-1,4,5,6-tetrahydronicotinate + 2 H2O = 2-formylglutarate + NH3
   note: natural substrates
   ids: KEGG R07984; MetaCyc 3.5.2.18-RXN; BRENDA BR48770
- coenzyme-B sulfoethylthiotransferase (EC 2.8.4.1): methyl-CoM + CoB = CoM-S-S-CoB + methane
   note: natural substrates
   ids: KEGG R04541; MetaCyc METHYL-COM-HTP-RXN; BRENDA BR36948
- dihydromethanophenazine:CoB-CoM heterodisulfide reductase (EC 1.8.98.1): CoB + CoM + methanophenazine = CoM-S-S-CoB + dihydromethanophenazine
   note: natural substrates
   ids: KEGG R04540; MetaCyc 1.8.98.1-RXN; BRENDA BR47628
- 2-phosphosulfolactate phosphatase (EC 3.1.3.71) [Bacillus subtilis subsp. subtilis str. 168 comB]: (2R)-2-phospho-3-sulfolactate + H2O = (2R)-3-sulfolactate + phosphate
   note: natural substrates
   ids: KEGG R05789; MetaCyc R229-RXN; BRENDA BR36951
- cyclohexyl-isocyanide hydratase (EC 4.2.1.103): N-cyclohexylformamide = cyclohexyl isocyanide + H2O
   note: natural substrates
   ids: KEGG R05771; MetaCyc 4.2.1.103-RXN; BRENDA BR36962
-  (EC 3.5.1): N-Cyclohexylformamide + H2O <=> Cyclohexylamine + Formate
   note: natural substrates
   ids: KEGG R06940
- 4-carboxymethyl-4-methylbutenolide mutase (EC 5.4.99.14): 4-Carboxymethyl-4-methylbut-2-en-1,4-olide = 4-carboxymethyl-3-methylbut-2-en-1,4-olide
   note: multi-step reaction (lactone-lyase x2)   possibly intermediate (bislactone); natural substrates, multi-step reaction
   ids: KEGG R04510; MetaCyc 5.4.99.14-RXN; BRENDA BR37
- oxaloacetase (EC 3.7.1.1); isocitrate lyase (EC 4.1.3.1) [Saccharomyces cerevisiae S288C ICL1; Escherichia coli K-12 aceA; Arabidopsis thaliana ICL]; 2,3-Dimethylmalate lyase (EC 4.1.3.32): (2R,3S)-2,3-dimethylmalate = propanoate + pyruvate
   note: natural substrates
   ids: KEGG R01355; MetaCyc 23-DIMETHYLMALATE-LYASE-RXN; BRENDA BR391,BS1884
- dimethylmaleate hydratase (EC 4.2.1.85): (2R,3S)-2,3-dimethylmalate = dimethylmaleate + H2O
   note: natural substrates
   ids: KEGG R03069; MetaCyc DIMETHYLMALEATE-HYDRATASE-RXN; BRENDA BR48334
- methylitaconate DELTA-isomerase (EC 5.3.3.6): methylitaconate = 2,3-dimethylmaleate
   note: natural substrates
   ids: KEGG R03070; MetaCyc METHYLITACONATE-DELTA-ISOMERASE-RXN; BRENDA BR4
- 4-methoxybenzoate monooxygenase (O-demethylating) (EC 1.14.99.15): 4-methoxybenzoate + reduced acceptor + O2 = 4-hydroxybenzoate + formaldehyde + acceptor + H2O
   note: natural substrates, generic
   ids: KEGG R01306; MetaCyc 1.14.99.15-RXN; BRENDA BR40392,BS402362
- pentachlorophenol monooxygenase (EC 1.14.13.50): pentachlorophenol + NADPH + H+ + O2 = 2,3,5,6-tetrachloro-1,4-benzoquinone + NADP+ + chloride + H2O
   note: natural substrates
   ids: KEGG R03982; MetaCyc PCP4MONO-RXN; BRENDA BR40415
- trans-cinnamate 2-monooxygenase (EC 1.14.13.14); trans-cinnamate 4-monooxygenase (EC 1.14.14.91) [Arabidopsis thaliana CYP73A5]: trans-cinnamate + NADPH + H+ + O2 = 2-hydroxycinnamate + NADP+ + H2O
   note: natural substrates
   ids: KEGG R02254; MetaCyc TRANS-CINNAMATE-2-MONOOXYGENASE-RXN; SABIO-RK 8733; BRENDA BR40436
- 3-phenylpropanoate dioxygenase (EC 1.14.12.19) [Escherichia coli K-12 hcaE, hcaF]: trans-Cinnamate + Oxygen + NADH + H+ <=> cis-3-(3-Carboxyethenyl)-3,5-cyclohexadiene-1,2-diol + NAD+
   note: HcaA1 HcaA2 HcaC HcaD; natural substrates
   ids: KEGG R06783; MetaCyc RXN-12072
- no enzyme assigned: trans-Cinnamate <=> trans-3-Hydroxycinnamate
   note: unclear reaction; natural substrates
   ids: KEGG R06781
- 2-halobenzoate 1,2-dioxygenase (EC 1.14.12.13): 2-chlorobenzoate + NADH + H+ + O2 = catechol + chloride + NAD+ + CO2
   note: Requires Fe2+.; natural substrates
   ids: KEGG R01033; MetaCyc 2-CHLOROBENZOATE-12-DIOXYGENASE-RXN; BRENDA BR40444
- naphthalene 1,2-dioxygenase (EC 1.14.12.12); carbazole 1,9a-dioxygenase (EC 1.14.12.22); nitroarene dioxygenase (EC 1.14.12.23); 2,4-dinitrotoluene dioxygenase (EC 1.14.12.24): naphthalene + NADH + H+ + O2 = (1R,2S)-1,2-dihydronaphthalene-1,2-diol + NAD+
   note: natural substrates
   ids: KEGG R02968; MetaCyc NAPHTHALENE-12-DIOXYGENASE-RXN; BRENDA BR40445
- 2,4'-dihydroxyacetophenone dioxygenase (EC 1.13.11.41): 2,4'-dihydroxyacetophenone + O2 = 4-hydroxybenzoate + formate
   note: natural substrates
   ids: KEGG R01305; MetaCyc 1.13.11.41-RXN; BRENDA BR40470
- 3,4-dihydroxy-9,10-secoandrosta-1,3,5(10)-triene-9,17-dione 4,5-dioxygenase (EC 1.13.11.25): 3,4-dihydroxy-9,10-secoandrosta-1,3,5(10)-triene-9,17-dione + O2 = 3-hydroxy-5,9,17-trioxo-4,5:9,10-disecoandrosta-1(10),2-dien-4-oate
   note: natural substrates
   ids: KEGG R04597; MetaCyc 1.13.11.25-RXN; SABIO-RK 4266; BRENDA BR40480
- persulfide dioxygenase (EC 1.13.11.18) [Homo sapiens ETHE1; Mus musculus Ethe1; Arabidopsis thaliana GLY3]: S-sulfanylglutathione + O2 + H2O = glutathione + sulfite + 2 H+
   note: two-step reaction (see R11946+R11947); natural substrates
   ids: KEGG R08678; MetaCyc RXN-13161; SABIO-RK 15159; BRENDA BR40486
- nitrogenase (flavodoxin) (EC 1.19.6.1): 4 reduced flavodoxin + 2 H+ + N2 + 16 ATP + 16 H2O = 4 oxidized flavodoxin + 2 NH4+ + H2 + 16 ADP + 16 phosphate
   note: multi-step reaction (similar to R05185); natural substrates, multi-step reaction, generic
   ids: KEGG R05186; MetaCyc NITROGENASE-FLAVODOXIN-RXN; BRENDA BR40513
- methanogen homoaconitase (EC 4.2.1.114); homoaconitate hydratase (EC 4.2.1.36) [Saccharomyces cerevisiae S288C LYS4]: (1R,2S)-1-hydroxybutane-1,2,4-tricarboxylate = (Z)-but-1-ene-1,2,4-tricarboxylate + H2O
   note: second step of two-step reaction (see R09720, R03444+R04371); Requires a |FRAME: CPD-7| for activity. In contrast to EC 4.2.1.36, |FRAME: ENZRXN-7008|, this enzyme can catalyze both the dehydration of |FRAME: HOMO-CIT| to form |FRAME: HOMO-CIS-ACONITATE| and the subsequent hydration reaction that forms |FRAME: HOMO-I-CIT|. In addition to |FRAME: HOMO-CIS-ACONITATE|, the enzyme can also catalyze the hydration of the physiological substrates |FRAME: CPD-152| and |FRAME: CPD-301| as well as the non-physiological substrate |FRAME: CPD-10749|. |FRAME: CIS-ACONITATE|, |FRAME: THREO-DS-ISO-CITRATE| and |FRAME: CPD-10745| cannot act as substrates, and |FRAME: CPD-150| and |FRAME: CPD-149| act as inhibitors of the enzyme |CITS: [18765671]|.; natural substrates
   ids: KEGG R04371; MetaCyc HOMOACONITATE-HYDRATASE-RXN; SABIO-RK 4067; BRENDA BR416
- isocitrate-homoisocitrate dehydrogenase (EC 1.1.1.286); isocitrate dehydrogenase (NADP+) (EC 1.1.1.42) [Homo sapiens IDH1, IDH2; Mus musculus Idh1, Idh2; Saccharomyces cerevisiae S288C IDP2, IDP3, IDP1; Escherichia coli K-12 icd; Arabidopsis thaliana CICDH, At5g14590, ICDH; Bacillus subtilis subsp. subtilis str. 168 icd]; homoisocitrate dehydrogenase (EC 1.1.1.87) [Saccharomyces cerevisiae S288C LYS12]: (1R,2S)-1-hydroxybutane-1,2,4-tricarboxylate + NAD+ = 2-oxoadipate + CO2 + NADH + H+
   note: two-step reaction (see R04862+R01936), reversible; natural substrates
   ids: KEGG R01934; MetaCyc RXN-7970; SABIO-RK 1988; BRENDA BR48021
- enoyl-CoA hydratase 2 (EC 4.2.1.119) [Homo sapiens HSD17B4; Mus musculus Hsd17b4; Saccharomyces cerevisiae S288C FOX2; Arabidopsis thaliana ECH2]; crotonobetainyl-CoA hydratase (EC 4.2.1.149) [Escherichia coli K-12 caiD]; short-chain-enoyl-CoA hydratase (EC 4.2.1.150); enoyl-CoA hydratase (EC 4.2.1.17) [Homo sapiens HADHA, ECHS1, EHHADH; Mus musculus Hadha, Echs1, Ehhadh; Escherichia coli K-12 fadB, fadJ, paaF; Arabidopsis thaliana AIM1, ECHIA, At4g16800, MFP2; Bacillus subtilis subsp. subtilis str. 168 fadB]; 3-hydroxybutyryl-CoA dehydratase (EC 4.2.1.55); 3-hydroxyacyl-[acyl-carrier-protein] dehydratase (EC 4.2.1.59) [Homo sapiens FASN, HTD2; Mus musculus Fasn; Saccharomyces cerevisiae S288C FAS1; Escherichia coli K-12 fabA, fabZ; Arabidopsis thaliana MTHD; Bacillus subtilis subsp. subtilis str. 168 fabZ]: (3R)-3-hydroxybutanoyl-CoA = crotonoyl-CoA + H2O
   note: natural substrates
   ids: KEGG R03027,R05595; MetaCyc 3-HYDROXBUTYRYL-COA-DEHYDRATASE-RXN; SABIO-RK 2877,5195; BRENDA BR433,BS18665
- oxamate carbamoyltransferase (EC 2.1.3.5) [Escherichia coli K-12 allF, allG, allH]: carbamoyl phosphate + oxamate = phosphate + N-carbamoyl-2-oxoglycine
   note: natural substrates
   ids: KEGG R02937; MetaCyc OXAMATE-CARBAMOYLTRANSFERASE-RXN; BRENDA BR43951
- beta-alanine-pyruvate transaminase (EC 2.6.1.18) [Homo sapiens AGXT2; Mus musculus Agxt2]; 2-aminoethylphosphonate-pyruvate transaminase (EC 2.6.1.37): (2-aminoethyl)phosphonate + pyruvate = 2-phosphonoacetaldehyde + L-alanine
   note: natural substrates
   ids: KEGG R04152; MetaCyc 2.6.1.37-RXN; BRENDA BR47396
- succinyldiaminopimelate transaminase (EC 2.6.1.17) [Escherichia coli K-12 argD]: N-succinyl-L-2,6-diaminoheptanedioate + 2-oxoglutarate = N-succinyl-L-2-amino-6-oxoheptanedioate + L-glutamate
   note: natural substrates
   ids: KEGG R04475; MetaCyc SUCCINYLDIAMINOPIMTRANS-RXN; BRENDA BR47417
- succinyl-CoA:(R)-benzylsuccinate CoA-transferase (EC 2.8.3.15); phenylsuccinyl-CoA transferase (EC 2.8.3.28): succinyl-CoA + (R)-2-benzylsuccinate = succinate + (R)-2-benzylsuccinyl-CoA
   note: BbsE,BbsF; natural substrates
   ids: KEGG R05588; MetaCyc RXN-864; SABIO-RK 15391; BRENDA BR47454
- phosphosulfolactate synthase (EC 4.4.1.19) [Bacillus subtilis subsp. subtilis str. 168 yitD]: (2R)-2-O-phospho-3-sulfolactate = phosphoenolpyruvate + sulfite
   note: natural substrates
   ids: KEGG R07476; MetaCyc 4.4.1.19-RXN; SABIO-RK 12645; BRENDA BR47587
- (hydroxyamino)benzene mutase (EC 5.4.4.1): (hydroxyamino)benzene = 2-aminophenol
   note: natural substrates
   ids: KEGG R05383; MetaCyc 5.4.4.1-RXN; BRENDA BR47588
- pyridoxamine-pyruvate transaminase (EC 2.6.1.30): pyridoxamine + pyruvate = pyridoxal + L-alanine
   note: natural substrates
   ids: KEGG R01712; MetaCyc 2.6.1.30-RXN; SABIO-RK 1824; BRENDA BR47682
- pyridoxamine-oxaloacetate transaminase (EC 2.6.1.31): pyridoxamine + oxaloacetate = pyridoxal + L-aspartate
   note: natural substrates
   ids: KEGG R01713; MetaCyc PYROXALTRANSAM-RXN; SABIO-RK 1825; BRENDA BR47683
- pyridoxamine-oxaloacetate transaminase (EC 2.6.1.31); pyridoxamine-phosphate transaminase (EC 2.6.1.54): pyridoxamine + 2-oxoglutarate = pyridoxal + D-glutamate
   note: natural substrates
   ids: KEGG R05839; SABIO-RK 5430; BRENDA BS354480
-  (EC 1.4.3); pyridoxal 5'-phosphate synthase (EC 1.4.3.5) [Homo sapiens PNPO; Mus musculus Pnpo; Saccharomyces cerevisiae S288C PDX3; Escherichia coli K-12 pdxH; Arabidopsis thaliana PPOX1, PPOX2]: Pyridoxamine + H2O + Oxygen <=> Pyridoxal + Ammonia + Hydrogen peroxide
   note: natural substrates
   ids: KEGG R01710; MetaCyc RXN-14203
- phosphoserine transaminase (EC 2.6.1.52) [Homo sapiens PSAT1; Mus musculus Psat1; Saccharomyces cerevisiae S288C SER1; Escherichia coli K-12 serC; Arabidopsis thaliana PSAT1, PSAT2; Bacillus subtilis subsp. subtilis str. 168 serC]: O-phospho-L-serine + 2-oxoglutarate = 3-phosphooxypyruvate + L-glutamate
   note: natural substrates
   ids: KEGG R04173; MetaCyc PSERTRANSAM-RXN; SABIO-RK 3893; BRENDA BR47699
- ketohexokinase (EC 2.7.1.3) [Homo sapiens KHK; Mus musculus Khk]; 6-phosphofructokinase (EC 2.7.1.11) [Homo sapiens PFKL, PFKM, PFKP; Mus musculus Pfkl, Pfkm, Pfkp; Saccharomyces cerevisiae S288C PFK1, PFK2; Escherichia coli K-12 pfkA, pfkB; Arabidopsis thaliana PFK1, PFK2, PFK3, PFK4, PFK5, PFK6, PFK7; Bacillus subtilis subsp. subtilis str. 168 pfkA]: ATP + D-fructose = ADP + D-fructose 1-phosphate
   note: natural substrates
   ids: KEGG R00866; MetaCyc KETOHEXOKINASE-RXN; SABIO-RK 576; BRENDA BR47769
- protein-Npi-phosphohistidine-D-fructose phosphotransferase (EC 2.7.1.202) [Escherichia coli K-12 fryB, frwB, frwD, fruA, frvB, fryA, ptsA; Bacillus subtilis subsp. subtilis str. 168 fruA, levE]: Protein N(pi)-phospho-L-histidine + D-Fructose <=> Protein histidine + D-Fructose 1-phosphate
   note: natural substrates
   ids: KEGG R03232; SABIO-RK 9121
- carbamate kinase (EC 2.7.2.2) [Escherichia coli K-12 allK]: ATP + NH3 + hydrogencarbonate = ADP + carbamoyl phosphate + H2O
   note: two-step reaction (see R01395+R12185); natural substrates
   ids: KEGG R00150; MetaCyc CARBAMATE-KINASE-RXN; BRENDA BR47825
- acetyl-CoA carboxylase (EC 6.4.1.2) [Homo sapiens ACACA, ACACB; Mus musculus Acaca, Acacb; Saccharomyces cerevisiae S288C ACC1, HFA1; Arabidopsis thaliana ACC1, ACC2]; propionyl-CoA carboxylase (EC 6.4.1.3) [Homo sapiens PCCA, PCCB; Mus musculus Pcca, Pccb; Bacillus subtilis subsp. subtilis str. 168 yqjD]; methylcrotonoyl-CoA carboxylase (EC 6.4.1.4) [Homo sapiens MCCC1, MCCC2; Mus musculus Mccc1, Mccc2; Arabidopsis thaliana MCCA, MCCB]: ATP + acetyl-CoA + hydrogencarbonate = ADP + phosphate + malonyl-CoA
   note: two-step reaction (see R04385 + R04386); natural substrates
   ids: KEGG R00742; MetaCyc ACETYL-COA-CARBOXYLTRANSFER-RXN; SABIO-RK 542; BRENDA BR6444